Kat14 (MGI:MGI:1917264)
GO-CAM causal activity model. Organism: Mus musculus.

Annotated activities:
- Kat14 has histone acetyltransferase activity [PMID 19103755]
- Kat14 acts causally upstream of or within G2/M transition of mitotic cell cycle [PMID 19103755]
- Kat14 acts causally upstream of or within embryo development [PMID 19103755]
- Kat14 has protein binding; input Wdr5 [PMID 19103755]
- Kat14 has protein binding; input Kat2a [PMID 19103755]
Other statements:
- Kat14 (located in nucleus) [PMID 19103755]
- Kat14 (part of ATAC complex) [PMID 20508642]
- Kat14 (part of ATAC complex) [PMID 20562830]